1-deoxy-D-xylulose 5-phosphate biosynthesis in Bacillus cereus (strain ATCC 10987 / NRS 248)

Class: Metabolic intermediate biosynthesis

Sub-pathway: 1-deoxy-D-xylulose 5-phosphate from D-glyceraldehyde 3-phosphate and pyruvate
Step 1 of 1: 1-deoxy-D-xylulose-5-phosphate synthase, gene dxs (BCE_4249), UniProt Q731B7, EC 2.2.1.7
  D-glyceraldehyde 3-phosphate + pyruvate + H(+) = 1-deoxy-D-xylulose 5-phosphate + CO2 [RHEA:12605]
  Cofactors: Mg(2+), thiamine diphosphate
  Function: Catalyzes the acyloin condensation reaction between C atoms 2 and 3 of pyruvate and glyceraldehyde 3-phosphate to yield 1-deoxy-D-xylulose-5-phosphate (DXP).
  Evidence for the pathway: by sequence model
